MNXR115997: 4-methyl-2-oxopentanoate dehydrogenase (lipoamide)

Reaction: a [apo BCAA dehydrogenase E2 protein] N6-S-[3-methylbutanoyl]dihydrolipoyl-L-lysine + CO2 = H(+) + 4-methyl-2-oxopentanoate + a [BCAA dehydrogenase E2 protein] N6-lipoyl-L-lysine
Mass and charge balanced.
EC numbers: 1.2.4.4 (3-methyl-2-oxobutanoate dehydrogenase (2-methylpropanoyl-transferring))

The same reaction in each source database:
- MetaCyc KETOISOCAPROATE-RXN (4-methyl-2-oxopentanoate dehydrogenase (lipoamide)): 4-methyl-2-oxopentanoate + a [BCAA dehydrogenase E2 protein] N6-lipoyl-L-lysine + H+ => a [apo BCAA dehydrogenase E2 protein] N6-S-[3-methylbutanoyl]dihydrolipoyl-L-lysine + CO2
